Caption: Models of the alphavirus life cycle and the virus-induced structures in mammalian (A) and insect (B) cells. Following attachment and receptor binding (steps 1 and 2), SINV is internalized by clathrin-mediated endocytosis (step 3). Low-pH-mediated fusion (step 4) in the late endosome releases nucleocapsid (NC), and after disassembly (step 5), nonstructural polyproteins are translated (step 6) from viral mRNA. Replication proteins and host proteins along with the viral RNA form replication complexes (step 7) that replicate and transcribe (step 8) viral RNA and induce spherule structures on endosomal and plasma membranes. Internalization of replication spherules from the plasma membrane via vesicles and subsequent fusion of these vesicles with lysosomes generate CPV-I structures. Structural polyprotein translated from the subgenomic RNA (step 9) is processed into capsid protein (CP), and envelope polyproteins that are translocated (step 10) to the ER, processed by signalase (step 11) and glycosylated and transported through the Golgi complex, where fuin cleavage removes E3 from E2 (step 12) to the PM via the secretory pathway. CP binds genome RNA to form NC (step 13) that binds the glycoprotein spikes on the PM and virus buds from PM (step 14). CPV-II structures that contain glycoprotein spikes and attached NCs originate from the Golgi complex and accumulate in the cells at the late stage of infection. In mosquito cells, replication spherules are present only on large internal vesicles that also contain NCs and internally budded virus particles. Glycoprotein-containing vesicles are internalized from the plasma membrane, and fusion of smaller internalized vesicles produces large cytopathic vacuoles. Virus particles bud into the large cytopathic vacuoles (step 15), which also contain replication spherules and nucleocapsid cores. Internally budded virions accumulate in large vesicles. Spherules on the plasma membrane and structurally distinct CPV-I and CPV-II structures are not observed in mosquito cells.
Paper: Spatial and Temporal Analysis of Alphavirus Replication and Assembly in Mammalian and Mosquito Cells. Joyce Jose, et al. mBio. 2017 Jan-Feb;8(1):e02294-16. PMC5312085, F9
Pathway figure: Models of the alphavirus life cycle and the virus-induced structures in mammalian (A) and insect (B) cells
